A KEGG ortholog group

The ortholog described above: Cyvirus DNA polymerase catalytic subunit
KEGG ortholog K26614
